# Biosynthesis of Di/Triacylglycerols (Kennedy Pathway)

LIPID MAPS lipid pathway, Mus musculus gene symbols.

Start: LPA [1-acyl-sn-glycero-3-phosphate], LMGP10050000, formed by Gpam
1. LPA => PA [1,2-diacyl-sn-glycero-3-phosphate], LMGP10010000; enzyme: Agpat4, Agpat6
2. PA => 1,2-DG [1,2-diacyl-sn-glycerol], LMGL02010000; enzyme: Ppap2a
3. 1,2-DG => TG [triacyl-sn-glycerol], LMGL03010000; enzyme: Dgat